MNXR179326: DIHYDROOROT-RXN

Reaction: (S)-dihydroorotate = N-carbamoyl-L-aspartate
Not balanced or not checked.
Compounds:
- (S)-dihydroorotate (MNXM252; chebi:30864), C5H5N2O4, charge -1, SMILES O=C1C[C@@H](C(=O)[O-])NC(=O)N1
- N-carbamoyl-L-aspartate (MNXM465; chebi:32814), C5H6N2O5, charge -2, SMILES NC(=O)N[C@@H](CC(=O)[O-])C(=O)[O-]

The same reaction in each source database:
- ModelSEED rxn30655 (DIHYDROOROT-RXN; reac_291): S-Dihydroorotate = N-Carbamoyl-L-aspartate
